10-Hydroxydihydrosanguinarine (cpd03108) in ModelSEED biochemistry

formula C20H15NO5, charge 0, mass 349.0; SMILES CN1Cc2c3c(cc(O)c2-c2ccc4cc5c(cc4c21)OCO5)OCO3; InChIKey UYMYPMGPARAZNU-UHFFFAOYSA-N

Synonyms: 13-methyl-13,14-dihydro-2H,10H-[1,3]dioxolo[4,5-i][1,3]dioxolo[4',5':4,5]benzo[1,2-c]phenanthridin-5-ol

KEGG C05247; MetaCyc 10-HYDROXYDIHYDROSANGUINARINE; ChEBI 15878

Formed in:
- NADPH + O2 + H+ + Dihydrosanguinarine => H2O + NADP + 10-Hydroxydihydrosanguinarine (rxn03217, EC 1.14.13.56)
- O2 + Dihydrosanguinarine + reduced [NADPH--hemoprotein reductase] <=> H2O + H+ + 10-Hydroxydihydrosanguinarine + oxidized [NADPH--hemoprotein reductase] (rxn48623)
Consumed in:
- S-Adenosyl-L-methionine + 10-Hydroxydihydrosanguinarine <=> S-Adenosyl-homocysteine + H+ + Dihydrochelirubine (rxn03221, EC 2.1.1.119)